9-methoxycamptothecin
Homo sapiens, Comparative Toxicogenomics Database, MeSH C025724

9-methoxycamptothecin results in increased expression of mRNA:
- BAD, BAX, BCL2, BCL2L1, CCNB1, CCNE1, CDKN1A, CDKN1B, FAS, FASLG, FOS, JUN, JUNB, PTGS2, TNF, TP53 (PMID 23369935)

9-methoxycamptothecin results in increased expression of protein:
- CDKN1B, FAS, TNF, TP53 (PMID 23369935)

9-methoxycamptothecin results in increased activity of protein:
- CASP3, CASP8, CASP9 (PMID 23369935)

Effects on cell and tissue processes:
- 9-methoxycamptothecin affects cellular response to toxic substance, in Ovary, Cell Line, Tumor (PMID 23369935)
- 9-methoxycamptothecin affects cellular response to toxic substance, in HeLa Cells (PMID 23369935)
- 9-methoxycamptothecin affects negative regulation of mitotic cell cycle, in Ovary, Tumor Cells, Cultured (PMID 23369935)
- 9-methoxycamptothecin affects negative regulation of mitotic cell cycle, in HeLa Cells (PMID 23369935)
- 9-methoxycamptothecin affects positive regulation of apoptotic process, in HeLa Cells (PMID 23369935)
- 9-methoxycamptothecin affects positive regulation of apoptotic process, in Ovary, Tumor Cells, Cultured (PMID 23369935)
- [9-methoxycamptothecin results in increased activity of CASP3 protein] which affects positive regulation of apoptotic process, in HeLa Cells (PMID 23369935)
- [9-methoxycamptothecin results in increased activity of CASP3 protein] which affects positive regulation of apoptotic process, in Ovary, Tumor Cells, Cultured (PMID 23369935)
- [9-methoxycamptothecin results in increased activity of CASP8 protein] which affects positive regulation of apoptotic process, in Ovary, Tumor Cells, Cultured (PMID 23369935)
- [9-methoxycamptothecin results in increased activity of CASP9 protein] which affects positive regulation of apoptotic process, in Ovary, Tumor Cells, Cultured (PMID 23369935)
- 9-methoxycamptothecin affects positive regulation of extrinsic apoptotic signaling pathway, in Cell Line, Tumor (PMID 23369935)
- 9-methoxycamptothecin affects positive regulation of FasL production, in HeLa Cells (PMID 23369935)
- 9-methoxycamptothecin affects positive regulation of FasL production, in Ovary, Tumor Cells, Cultured (PMID 23369935)
- 9-methoxycamptothecin affects positive regulation of Fas signaling pathway, in HeLa Cells (PMID 23369935)
- 9-methoxycamptothecin affects positive regulation of Fas signaling pathway, in Ovary, Tumor Cells, Cultured (PMID 23369935)
- 9-methoxycamptothecin affects positive regulation of intrinsic apoptotic signaling pathway, in Cell Line, Tumor (PMID 23369935)
- 9-methoxycamptothecin affects positive regulation of reactive oxygen species metabolic process, in HeLa Cells (PMID 23369935)
- 9-methoxycamptothecin affects positive regulation of reactive oxygen species metabolic process, in Ovary, Cell Line, Tumor (PMID 23369935)
- 9-methoxycamptothecin affects positive regulation of tumor necrosis factor production, in Ovary, Tumor Cells, Cultured (PMID 23369935)
- 9-methoxycamptothecin affects positive regulation of tumor necrosis factor production, in HeLa Cells (PMID 23369935)
- 9-methoxycamptothecin affects regulation of tumor necrosis factor-mediated signaling pathway, in Cell Line, Tumor (PMID 23369935)
- 9-methoxycamptothecin affects response to oxidative stress, in Cell Line, Tumor (PMID 23369935)
